Coenzyme F420 biosynthesis in Mycobacterium tuberculosis (strain F11)

Class: Cofactor biosynthesis

Member: Phosphoenolpyruvate guanylyltransferase, gene fbiD (TBFG_12998), UniProt A5WRN6, EC 2.7.7.105
  phosphoenolpyruvate + GTP + H(+) = enolpyruvoyl-2-diphospho-5'-guanosine + diphosphate [RHEA:30519]
  Evidence for the pathway: by sequence model
